One subsystem of iUMN146_1321, a genome-scale metabolic model of Escherichia coli UM146: 20 reactions and 5 genes.

reaction | equation | compartment | EC | gene rule | PMID
Deoxyribose transport via diffusion extracellular to periplasm | Deoxyribose [extracellular space] ⇌ Deoxyribose [periplasm] | several | - | UM146_16010 or UM146_10035 or UM146_05725 | -
3 Phospho D glycerate transport via diffusion extracellular to periplasm | 3-Phospho-D-glycerate [extracellular space] ⇌ 3-Phospho-D-glycerate [periplasm] | several | - | UM146_16010 or UM146_10035 or UM146_05725 | -
Salmochelin SX via diffusion extracellular to periplasm | Salmochelin-SX [extracellular space] ⇌ Salmochelin-SX [periplasm] | several | - | UM146_16010 or UM146_10035 or UM146_05725 | -
Citrate transport via diffusion extracellular to periplasm | Isocitrate [extracellular space] ⇌ Isocitrate [periplasm] | several | - | UM146_16010 or UM146_10035 or UM146_05725 | -
Aminoimidazole riboside transport via diffusion extracellular to periplasm | Aminoimidazole-riboside [extracellular space] ⇌ Aminoimidazole-riboside [periplasm] | several | - | UM146_16010 or UM146_10035 or UM146_05725 | -
L cystine transport via diffusion extracellular to periplasm | L Cystine [extracellular space] ⇌ L Cystine [periplasm] | several | - | UM146_16010 or UM146_10035 or UM146_05725 | -
Cellobiose transport transport via diffusion extracellular to periplasm | Cellobiose [extracellular space] ⇌ Cellobiose [periplasm] | several | - | UM146_16010 or UM146_12900 or UM146_10035 or UM146_05725 | -
Cellobiose transport via permease | Cellobiose [periplasm] → Cellobiose [cytosol] | several | - | UM146_09350 | -
AEP transport via diffusion extracellular to periplasm | 2-Aminoethylphosphonate [extracellular space] ⇌ 2-Aminoethylphosphonate [periplasm] | several | - | UM146_16010 or UM146_10035 or UM146_05725 | -
3 hydroxyphenylacetic acid transport via diffusion extracellular to periplasm | 3 Hydroxyphenylacetic acid [extracellular space] ⇌ 3 Hydroxyphenylacetic acid [periplasm] | several | - | UM146_16010 or UM146_12900 or UM146_10035 or UM146_05725 | -
D Galactosamine transport transport via diffusion extracellular to periplasm | D Galactosamine [extracellular space] ⇌ D Galactosamine [periplasm] | several | - | UM146_16010 or UM146_12900 or UM146_10035 or UM146_05725 | -
Oxaloacetate transport via diffusion extracellular to periplasm | Oxaloacetate [extracellular space] ⇌ Oxaloacetate [periplasm] | several | 5.3.2.2 | UM146_10035 or UM146_16010 or UM146_05725 | -
Tetrathionate transport via diffusion extracellular to periplasm | Tetrathionate [extracellular space] ⇌ Tetrathionate [periplasm] | several | - | UM146_16010 or UM146_10035 or UM146_05725 | -
D Tagatose transport via diffusion extracellular to periplasm | D-Tagatose [extracellular space] ⇌ D-Tagatose [periplasm] | several | - | UM146_16010 or UM146_10035 or UM146_05725 | -
Cisaconitat transport via diffusion extracellular to periplasm | Cis-Aconitate [extracellular space] ⇌ Cis-Aconitate [periplasm] | several | - | UM146_16010 or UM146_10035 or UM146_05725 | -
D Glycerate 2 phosphate transport via diffusion extracellular to periplasm | D-Glycerate 2-phosphate [extracellular space] ⇌ D-Glycerate 2-phosphate [periplasm] | several | - | UM146_16010 or UM146_10035 or UM146_05725 | -
Formamide transport via diffusion extracellular to periplasm | Formamide [extracellular space] ⇌ Formamide [periplasm] | several | - | UM146_16010 or UM146_10035 or UM146_05725 | -
Salicin transport transport via diffusion extracellular to periplasm | Salicin [extracellular space] ⇌ Salicin [periplasm] | several | - | UM146_16010 or UM146_12900 or UM146_10035 or UM146_05725 | -
Salicin transport via permease | Salicin [periplasm] → Salicin [cytosol] | several | - | UM146_09350 | -
Raffinose transport transport via diffusion extracellular to periplasm | Raffinose [extracellular space] ⇌ Raffinose [periplasm] | several | - | UM146_16010 or UM146_12900 or UM146_10035 or UM146_05725 | -

Subsystem: Transport Outer Membrane Porin